SynGO synapse annotation of Adora2a
Organism: Rattus norvegicus
Type: Gene Ontology causal activity model
Rationale: The location of the adenosine A2A receptor was assessed by pre-embedding immunoperoxidase and immunogold labelling. The A2A receptor was found in some axons and axon terminals (Table1 and 2, Fig.2-6). Immunoreactivity was found on plasma membranes. A monoclonal, mouse, antiserum was raised against the human adenosine A2A receptor (clone 7F6-G5-A2, Upstate USA, Charlotteswville, VA). The antibody produced the same immunoreactivity pattern in wildtype mice, but not in A2A KO mice (data not shown in this paper).. Experimental description: Six adult male Sprague-Dawleyrats (200-250 g; Taconic Farms, Germantown, NY) weredeeply anesthetized by...
Gene products: Adora2a

Annotated activities:
1. activity of Adora2a [PMID 16952160]
   occurs in: presynaptic membrane (part of medulla oblongata) [PMID 16952160]